Possible Homo sapiens genes, matched automatically to the figure's text: 100187907, MRO, TRA, CALR, CA1, LPO, TEF

Caption: Expression of key biological pathways involved in M. tuberculosis recognition and intracellular killing. Significantly differentially expressed genes in response to M. tuberculosis infection of whole blood over 96 h, relative to uninfected whole blood controls, are up-regulated (coloured in red) or down-regulated (coloured in green). Intensity of colour indicates degree of transcript abundance. Genes coloured in blue did not reach significance. All pathways are generated using (IPA®) unless stated. (a1) Early (0–48 h) surface expressed receptors in the TLR pathway; (a2) Late (48–96 h) surface expressed receptors in the TLR pathway; (b) Clathrin-mediated endocytosis pathway (0–96 h); (c) Phagocytic vacuole pathway (using Kegg Pathway analysis, www.kegg.jp/kegg/–)- acidification and proteolytic digestion within the phagolysosome (0–96 h); (d) Antigen processing and presentation pathway (0–96 h).
Paper: Mycobacterium tuberculosis Exploits a Molecular Off Switch of the Immune System for Intracellular Survival. Ulrich von Both, et al. Sci Rep. 2018;8:661. PMC5766484, F4
Pathway figure: Expression of key biological pathways involved in M
